Inactivation of CDC42 and RAC1

Organism: Homo sapiens
Source: Reactome R-HSA-428543

Rho family GTPases, including RAC1, RHOA, and CDC42, are ideal candidates to regulate aspects of cytoskeletal dynamics downstream of axon guidance receptors. Biochemical and genetic studies have revealed an important role for CDC42 and RAC1 in ROBO repulsion. ROBO controls the activity of Rho GTPases by interacting with a family of SLIT/ROBO-specific GAPs (SrGAPs) and Vilse/CrossGAP. SrGAPs inactivate CDC42 and Vilse/CrossGAP specifically inactivates RAC1.
It was recently implicated that SRGAP3 may inactivate RAC1 downstream of SLIT1-activated ROBO2, which promotes neurite outgrowth in mammalian dorsal root ganglion (DRG) neurons (Zhang et al. 2014).
References, PMID: 25149377

Parent pathway: Signaling by ROBO receptors

Steps in order:

(1) SRGAP binds ROBO1:SLIT2
Inputs: SRGAP [cytosol] + ROBO1:SLIT2 [plasma membrane]
Outputs: SLIT2:ROBO1:SRGAP [plasma membrane]
The ROBO1 receptor regulates Rho GTPase activity through a ligand-dependent association with members of a GAP protein family called SRGAPs (SLIT-ROBO GAPs), SRGAP1, SRGAP2 and SRGAP3 (Wong et al. 2001, Bacon et al. 2011). Extracellular interaction between SLIT and ROBO increases the intracellular interaction between the CC3 motif of ROBO1 and the SH3 motif of the SRGAPs (Wong et al. 2001).
Where:
  SRGAP = any of SRGAP1, SrGAP2, SRGAP3
  ROBO1:SLIT2 = complex of ROBO1, SLIT2(31-1529)
  SLIT2:ROBO1:SRGAP = complex of SRGAP, ROBO1:SLIT2
References, PMID: 11672528
Follows, from another pathway: ROBO1 binds SLIT2 (in Signaling by ROBO receptors)
Next: step 2

(2) Inactivation of CDC42
Inputs: CDC42-GTP [plasma membrane] + H2O [cytosol]
Outputs: CDC42:GDP [cytosol] + Pi [cytosol]
Catalyst: SLIT2:ROBO1:SRGAP [plasma membrane], GTPase activator activity (active unit: SRGAP)
SRGAP bound to ROBO's cytoplasmic tail increases the intrinsic GTPase activity of CDC42, converting the GTP-bound form of CDC42 into its GDP-bound form, therefore inactivating CDC42. Inactivation of CDC42 leads to a reduction in the activation of the Neuronal Wiskott-Aldrich Syndrome protein (NWASP), thus decreasing the level of the active Arp2/3 complex. Because active Arp2/3 promotes actin polymerization, the reduction of active CDC42 eventually decreases actin polymerization. SLIT regulates SRGAP interaction with ROBO1 and CDC42, increasing SRGAP binding to CDC42 (Wong et al. 2001, Li et al. 2006).
Where:
  CDC42-GTP = complex of GTP, CDC42
  CDC42:GDP = complex of CDC42, GDP
References, PMID: 16857672, 11672528

(3) ARHGAP39 (Vilse) binds ROBO1:SLIT2
Inputs: ARHGAP39 [cytosol] + ROBO1:SLIT2 [plasma membrane]
Outputs: ROBO1:SLIT2:ARHGAP39 [plasma membrane]
Vilse/CrossGAP (CrGAP), a conserved Rac-specific GAP in Drosophila, is involved in Robo mediated repulsion. CrGAP directly interacts with Robo, both biochemically and genetically. The biochemical interaction is mediated by the WW domains in CrGAP and the CC2 motif of Robo.
The human homologue of Vilse/CrGAP, ARHGAP39 (also known as KIAA1688), was identified. ARHGAP39 shares 54.4% sequence identity with Drosophila CrGAP and is referred to as human Vilse/CrGAP protein (Lundstrom et al. 2004, Hu et al. 2005).
Where:
  ROBO1:SLIT2:ARHGAP39 = complex of ARHGAP39, ROBO1:SLIT2
References, PMID: 15342493, 15755809
Follows, from another pathway: ROBO1 binds SLIT2 (in Signaling by ROBO receptors)
Next: step 4

(4) Inactivation of RAC1
Inputs: RAC1:GTP [plasma membrane] + H2O [cytosol]
Outputs: RAC1:GDP [plasma membrane] + Pi [cytosol]
Catalyst: ROBO1:SLIT2:ARHGAP39 [plasma membrane], GTPase activator activity (active unit: ARHGAP39)
Vilse and its human homolog ARHGAP39 bind directly to the intracellular domains of the corresponding ROBO receptors and promote the hydrolysis of GTP bound to RAC1 (Lundstrom et al. 2004, Hu et al. 2005).
Where:
  RAC1:GTP = complex of GTP, RAC1
  RAC1:GDP = complex of GDP, RAC1
References, PMID: 15342493, 15755809
Follows, from another pathway: Activation of RAC1 by SOS (in Activation of RAC1)

Members (8): ARHGAP39, CDC42, RAC1, ROBO1, SLIT2, SRGAP1, SRGAP2, SRGAP3